A human disease entry

[Genes]
  (CCDS1) SLC6A8 (solute carrier family 6 member 8)
  (CCDS2) GAMT (guanidinoacetate N-methyltransferase)
  (CCDS3) GATM (glycine amidinotransferase)

[Pathways]
  Glycine, serine and threonine metabolism (hsa00260)
  Arginine and proline metabolism (hsa00330)

[Networks]
  Glycine, serine and arginine metabolism (nt06033)

Name of this disease: Cerebral creatine deficiency syndrome
KEGG disease H00849
Category: Inherited metabolic disorder

Cerebral creatine deficiency syndrome (CCDS) is a group of inborn errors of creatine metabolism, that includes X-linked creatine deficiency syndrome (CCDS1), guanidinoacetate methyltransferase deficiency (CCDS2), and arginine:glycine amidinotransferase deficiency (CCDS3). Intellectual disability and seizures are common to all three disorders. CCDS1 is the creatine transporter (SLC6A8) deficiency. CCDS2 and CCDS3 are creatine biosynthesis disorders and inherited in an autosomal recessive manner.

[Subgroups]
  X-linked creatine deficiency syndrome
  Guanidinoacetate methyltransferase deficiency
  Arginine:glycine amidinotransferase deficiency

[Classification]
  Human diseases in ICD-11 classification > 05 Endocrine, nutritional or metabolic diseases > Metabolic disorders > Inborn errors of metabolism > 5C53  Inborn errors of energy metabolism
  Pathway-based classification of diseases > Amino acid metabolism > nt06033  Glycine, serine and arginine metabolism

[Cross-references]
  ICD-11: 5C53.4
  MeSH: C535598 C567192 C537622
  OMIM: 300352 612736 612718

[References]
  Braissant O et al. Dissociation of AGAT, GAMT and SLC6A8 in CNS: relevance to creatine deficiency syndromes. Neurobiol Dis 37:423-33 (2010) doi:10.1016/j.nbd.2009.10.022
  Mercimek-Mahmutoglu S et al. Creatine Deficiency Syndromes GeneReviews (1993)
  Salomons GS et al. X-linked creatine-transporter gene (SLC6A8) defect: a new creatine-deficiency syndrome. Am J Hum Genet 68:1497-500 (2001) PMID:11326334 [CCDS1]
  Stockler S et al. Guanidinoacetate methyltransferase deficiency: the first inborn error of creatine metabolism in man. Am J Hum Genet 58:914-22 (1996) PMID:8651275 [CCDS2]
  Item CB et al. Arginine:glycine amidinotransferase deficiency: the third inborn error of creatine metabolism in humans. Am J Hum Genet 69:1127-33 (2001) PMID:11555793 [CCDS3]
